MNXR101299: reaction in the MetaNetX namespace

Reaction: 2 UDP (MNXM1102128) + N2cdl4fn4m2masn (MNXM164988) = 2 UDP-N-acetyl-alpha-D-glucosamine (MNXM1104529) + L4fn4m2masn (MNXM162679)
Not balanced or not checked.
Compounds:
- UDP (MNXM1102128; chebi:58223), C9H11N2O12P2, charge -3, SMILES O=C1C=CN([C@@H]2O[C@H](COP(=O)([O-])OP(=O)([O-])[O-])[C@@H](O)[C@H]2O)C(=O)N1
- N2cdl4fn4m2masn (MNXM164988; biggM:n2cdl4fn4m2masn)
- UDP-N-acetyl-alpha-D-glucosamine (MNXM1104529; chebi:57705), C17H25N3O17P2, charge -2, SMILES CC(=O)N[C@H]1[C@@H](OP(=O)([O-])OP(=O)([O-])OC[C@H]2O[C@@H](N3C=CC(=O)NC3=O)[C@H](O)[C@@H]2O)O[C@H](CO)[C@@H](O)[C@@H]1O
- L4fn4m2masn (MNXM162679; biggM:l4fn4m2masn)

The same reaction in each source database:
- BiGG M16N1216N3T2g: 2 H+ + 2 UDP C9H11N2O12P2 + N2cdl4fn4m2masn[g] = 2 UDP-N-acetyl-D-glucosamine + L4fn4m2masn[g]
